Pathway: L-methionine biosynthesis via de novo pathway
Organism: Staphylococcus aureus (strain Newman)

Class: Amino-acid biosynthesis

Sub-pathway: L-methionine from L-homocysteine (MetE route)
Step 1 of 1: 5-methyltetrahydropteroyltriglutamate--homocysteine methyltransferase, gene metE (NWMN_0348), UniProt A6QE38, EC 2.1.1.14
  5-methyltetrahydropteroyltri-L-glutamate + L-homocysteine = tetrahydropteroyltri-L-glutamate + L-methionine [RHEA:21196]
  Cofactors: Zn(2+)
  Function: Catalyzes the transfer of a methyl group from 5-methyltetrahydrofolate to homocysteine resulting in methionine formation.
  Evidence for the pathway: by sequence model
